Organism: Homo sapiens

Steps:

Reaction 1: Defective D-loop formation mediated by PALB2, BRCA2 and RAD51 due to loss-of-function of PALB2 in binding to BRCA2/RAD51/RAD51C
The WD40 domain located in the C-terminus of PALB2, between amino acid residues 853-1186, enables binding of PALB2 to BRCA2, RAD51, RAD51C, RNF168 and POLN (Luijsterburg et al. 2017, Buisson 2014). The synthetic truncation mutant of PALB2, PALB2deltaC, which ends at the proline residue P1097, lacks blades 5-7 of the WD40 domain and is completely unable to interact with RAD51C, RAD51 and BRCA2 (Park et al. 2014). Truncating nonsense and frameshift mutations in PALB2 that entirely or partially perturb the WD40 domain, as well as missense mutations in the WD40 domain are found in cancer (including familial breast cancer) and Fanconi anemia patients and are associated with impaired PALB2 binding to BRCA2, RAD51 and/or RAD51C, impaired assembly of RAD51 DNA double-strand break (DSB) repair foci, defective homologous recombination repair (HRR), and cellular sensitivity to DNA crosslinking agents such as mitomycin C (Erkko et al. 2007, Tischkowitz et al. 2007, Xia et al. 2007, Zhang et al. 2007, Park et al. 2014, Foo et al. 2017, Rodrigue et al. 2019, Boonen et al. 2019, Wiltshire et al. 2020). The WD40 domain is also important for PALB2 stability, as the PALB2 Y1183* mutant, which lacks the last four amino acids of PALB2, does not fold completely and is thus susceptible to degradation (Reid et al. 2007, Oliver et al. 2009). Many of the characterized missense mutations in the WD40 domain are associated with reduced PALB2 protein levels, thought to be due to reduced protein stability (Boonen et al. 2019, reviewed in Boonen et al. 2020). In addition, this domain also contains, buried within the propeller structure, a nuclear export signal (NES). Some of the WD40 missense mutants of PALB2 show moderate to significant cytosolic accumulation, possibly due to unmasking of the C terminal nuclear export signal (Rodrigue et al. 2019). The cancer mutant PALB2 W1038* is mislocalized to the cytoplasm, which impacts the functionality of PALB2 (Pauty et al. 2017). The following missense mutants described below also show mislocalization to the cytoplasm: PALB2 I944N, PALB2 L1070P, PALB2 L947F, PALB2 L947S, PALB2 T1030I, PALB2 G1043A, PALB2 L1119P and PALB2 W1140G (Wiltshire et al. 2019, Rodrigue et al. 2019).
The following PALB2 missense mutations that affect the WD40 domain have been shown to be defective in binding to BRCA2, RAD51 and/or RAD51C or to be defective in formation of RAD51 foci:
PALB2 W912G (Boonen et al. 2019: reduced number of RAD51 foci, defective HRR, sensitivity to PARP inhibitors, decreased protein stability)
PALB2 G937R (Boonen et al. 2019: modestly reduced number of RAD51 foci, defective HRR, sensitivity to PARP inhibitors, decreased protein stability)
PALB2 L939W (Park et al. 2014: significantly reduced binding to BRCA2 and RAD51, no significant effect on RAD51C binding, modest but significant decrease in DSB-initiated homologous recombination repair and assembly of RAD51 foci; Wiltshire et al. 2020: reduced binding to BRCA2 and RAD51)
PALB2 I944N (Boonen et al. 2019: defective HRR, sensitivity to PARP inhibitors, decreased protein stability; Wiltshire et al. 2020: reduced binding to BRCA2 and RAD51, partially defective HRR)
PALB2 L947F (Rodrigue et al. 2019: significantly reduced binding to BRCA2, moderate cytosolic accumulation, significant decrease in the number of RAD51 foci; Wiltshire et al. 2020: partially defective HRR)
PALB2 L947S (Rodrigue et al. 2019: significantly reduced binding to BRCA2, moderate cytosolic accumulation, significant decrease in the number of RAD51 foci; Boonen et al. 2019: reduced protein stability, partially defective HRR, partial sensitivity to PARP inhibitors; modestly decreased number of RAD51 foci; Wiltshire et al. 2020: partially defective HRR)
PALB2 L961P (Boonen et al. 2019: reduced number of RAD51 foci, defective HRR, sensitivity to PARP inhibitors, sensitivity to cisplatin, decreased protein stability)
PALB2 T1030I (Park et al. 2014: no effect on BRCA2 binding, significant reduction in RAD51 and RAD51C binding, reduced protein stability; Rodrigue: significantly reduced binding to BRCA2, significant cytosolic accumulation, defective HRR, significant decrease in the number of RAD51 foci; Boonen et al. 2019: defective HRR, sensitivity to PARP inhibitors, decreased protein stability; Wiltshire et al. 2020: partially defective HRR)
PALB2 G1043A (Rodrigue et al. 2019: significantly reduced binding to BRCA2, partially defective HRR; Wiltshire et al. 2020: partially defective HRR)
PALB2 G1043D (Boonen et al. 2019: reduced number of RAD51 foci, defective HRR, sensitivity to PARP inhibitors, decreased protein stability)
PALB2 L1070P (Boonen et al. 2019: decreased protein stability; Wiltshire et al. 2020: reduced binding to BRCA2)
PALB2 L1119P (Rodrigue et al. 2019: significantly reduced binding to BRCA2, moderate cytosolic accumulation, partially defective HRR, persistent RAD51 foci – suggestive of defective disassembly of RAD51 foci; Boonen et al. 2019: no significant reduction in HRR efficiency, no significant sensitivity to PARP inhibitors; Wiltshire et al. 2020: partially defective HRR)
PALB2 W1140G (Rodrigue et al. 2019: significantly reduced binding to BRCA2, moderate cytosolic accumulation, partially defective HRR, significantly reduced number of RAD51 foci; Wiltshire et al. 2020: partially defective HRR)
PALB2 L1143P (Park et al. 2014: modest but significant reduction in binding to BRCA2, RAD51 and RAD51C, modest but significant decrease in DSB-initiated homologous recombination repair and assembly of RAD51 foci).
Although the synthetic missense variant PALB2 A1025R has normal expression level, it is impaired in homologous recombination (Boonen et al. 2019), confirming previous studies that showed an impaired interaction with BRCA2 (Oliver et al. 2009, Rodrigue et al. 2019, Wiltshire et al. 2020).
The following truncation (nonsense and frameshift) mutants on PALB2 were shown to be defective in binding to BRCA2, RAD51 and/or RAD51C:
PALB2 Y551* nonsense mutant, first identified in a Fanconi anemia patient, is unable to interact with BRCA2, RAD51C and largely with RAD51 (Xia et al. 2007, Park et al. 2014); it was also shown to be defective in HRR (Boonen et al. 2019, Wiltshire et al. 2020) and to confer sensitivity to PARP inhibitors (Boonen et al. 2019).
PALB2 L531Cfs*3 frameshift mutant (c.1592delT), frequently present in Finnish familial breast cancer cases, has little BRCA2 binding capacity and is defective in homologous recombination repair and crosslink repair (Erkko et al. 2007).
Two additional frameshift mutants of PALB2 associated with a strong family history of breast cancer and impaired in their ability to bind to BRCA2 are:
PALB2 C77Vfs100* (Tischkowitz et al. 2007)
PALB2 T841Qfs10* (Tischkowitz et al. 2007; this mutant was also reported in Fanconi anemia by Reid et al. 2007)
The following candidate WD40 domain missense mutants of PALB2 have been shown to be functionally impaired in HRR but their ability to bind to BRCA2, RAD51 or RAD51C, or to form RAD51 foci, has not been tested (as indicated), or they are predicted to be pathogenic and share sequence similarity with functionally studied PALB2 mutants:
PALB2 L972Q (Boonen et al. 2019: decreased protein stability, defective HRR, sensitivity to PARP inhibitors)
PALB2 I1037T (Boonen et al. 2019: decreased protein stability, defective HRR)
PALB2 G1043C (similar to PALB2 G1043A and PALB2 G1043D)
PALB2 L1172P (Boonen et al. 2019: decreased protein stability, defective HRR, sensitivity to PARP inhibitors)
Based on their similarity with the synthetic PALB2deltaC mutant, truncation mutants of PALB2 derived from COSMIC database (Forbes et al. 2017) which have not been functionally studied and whose amino acid sequence terminates before the terminal P1097 residue of PALB2deltaC, are annotated as candidate loss-of-function mutants for BRCA2, RAD51 and RAD51C binding. Several truncation mutants in PALB2 that have been reported in Fanconi anemia and/or hereditary breast cancer are also annotated as candidates (Reid et al. 2007, Rahman et al. 2007). In addition, several PALB2 truncation mutants that were shown to be functionally impaired in HRR, but whose ability to bind to BRCA2, RAD51 or RAD51C has not been tested are also annotated as candidates (reviewed in Boonen et al. 2020).
The following nonsense mutants of PALB2, reported in cancer, are annotated as candidates:
PALB2 Q66*
PALB2 Q228*
PALB2 E230* (Boonen et al. 2019: defective HRR, sensitivity to PARP inhibitors)
PALB2 Q251* (Wiltshire et al. 2020: defective HRR)
PALB2 S254*
PALB2 E263*
PALB2 K346*
PALB2 Q370*
PALB2 E384*
PALB2 Y409* (Boonen et al. 2019: defective HRR, sensitivity to PARP inhibitors)
PALB2 R414*
PALB2 L451*
PALB2 S518*
PALB2 E545*
PALB2 Q559*
PALB2 W575*
PALB2 Q613*
PALB2 E658*
PALB2 E667*
PALB2 R753* (also reporter in Fanconi anemia, Reid et al. 2007)
PALB2 G796*
PALB2 G808*
PALB2 Q822*
PALB2 L857*
PALB2 E860*
PALB2 E884*
PALB2 E943*
PALB2 E956*
PALB2 Q988* (reported in Fanconi anemia by Reid et al. 2007)
PALB2 E1002*
PALB2 W1038* (Boonen et al. 2019: defective HRR, sensitivity to PARP inhibitors, reduced protein stability)
PALB2 Q1056*
PALB2 Q1091*
PALB2 Y1183* (this PALB2 mutant lacks only the four terminal amino acids, but was reported in hereditary breast cancer by Rahman et al. 2007 and in Fanconi anemia by Reid et al. 2007, the latter study suggesting that this is a null mutation, with no detectable protein; the mechanism is unclear, as significantly shorter C-terminally truncated PALB2 mutants are detectable)
The following frameshift mutants of PALB2, reported in cancer, are annotated as candidates:
PALB2 R37Cfs*5
PALB2 K43Rfs*10
PALB2 Q60Rfs*7 (Boonen et al. 2019: defective HRR, sensitivity to PARP inhibitors, possibly a null variant)
PALB2 I76Mfs*4
PALB2 I76Yfs*101
PALB2 H130Tfs*47
PALB2 V132Afs*45 (reported in Fanconi anemia by Reid et al. 2007)
PALB2 S172Gfs*4 (Boonen et al. 2019: defective HRR, sensitivity to PARP inhibitors, possibly a null variant)
PALB2 L176Nfs*3
PALB2 L253Yfs26* (reported in Fanconi anemia by Reid et al. 2007)
PALB2 I265Tfs*5
PALB2 N280Tfs*8
PALB2 I281Nfs*2
PALB2 M296*
PALB2 M296Nfs*7
PALB2 S299Yfs*3
PALB2 L304*
PALB2 F404Sfs*7
PALB2 I429Rfs*22
PALB2 H432Ffs*9
PALB2 F440Lfs*12
PALB2 N450Ifs*2
PALB2 P522Qfs*39
PALB2 F606Sfs*10
PALB2 P656Qfs*4
PALB2 E669Gfs*3 (Boonen et al. 2019: defective HRR, sensitivity to PARP inhibitors)
PALB2 D715Efs*2 (Wiltshire et al. 2020: defective HRR)
PALB2 M723Vfs*21
PALB2 R794Sfs*57
PALB2 T799Pfs53* (reported in Fanconi anemia by Reid et al. 2008)
PALB2 F816Sfs*35
PALB2 W877Gfs*12
PALB2 C882Wfs*3 (Boonen et al. 2019: defective HRR, sensitivity to PARP inhibitors)
PALB2 W898Efs*29
PALB2 A935*
PALB2 E956Kfs*6
PALB2 A995Cfs16* (reported in hereditary breast cancer by Rahman et al. 2007)
PALB2 L1006Ffs*5
PALB2 P1009Lfs*6 (Boonen et al. 2019: defective HRR, sensitivity to PARP inhibitors, reduced protein stability)
PALB2 E1010*
PALB2 I1035Mfs*6
PALB2 N1039Ifs2* (reported in Fanconi anemia by Reid et al. 2007 and in hereditary breast cancer by Rahman et al. 2007)
PALB2 K1098Nfs23* (reported in Fanconi anemia by Reid et al. 2007)
PALB2 Y1108Sfs*16 (Wiltshire et al. 2020: defective HRR)
PALB2 G1121Vfs*3 (Wiltshire et al. 2020: defective HRR)
PALB2 G1166Vfs*25 (Wiltshire et al. 2020: defective HRR)
A comprehensive list of variants in the PALB2 gene is provided at the Leiden Open Variation Database (LOVD) (https://databases.lovd.nl/shared/genes/PALB2) (Fokkema et al. 2011).
Failed reaction: it does not take place, and no products form. Normal inputs: 3' overhanging ssDNA-DSBs:p-MRN:p-S1981,Ac-K3016-ATM:KAT5:BRCA1-C complex:EXO1,DNA2:BLM,WRN:p-S990,Ac-K1249-BRIP1:p-T309-RAD51:p-T3387-BRCA2:SEM1:BCDX2 complex [nucleoplasm] + RAD51AP1 [nucleoplasm] + Sister Chromatid [chromosome] + PALB2 mutants (BRCA2/RAD51/RAD51C binding) [nucleoplasm]
Where:
  3' overhanging ssDNA-DSBs:p-MRN:p-S1981,Ac-K3016-ATM:KAT5:BRCA1-C complex:EXO1,DNA2:BLM,WRN:p-S990,Ac-K1249-BRIP1:p-T309-RAD51:p-T3387-BRCA2:SEM1:BCDX2 complex = complex of 3' overhanging ssDNA-DSBs:p-MRN:p-S1981,Ac-K3016-ATM:KAT5:BRCA1-C complex:EXO1,DNA2:BLM,WRN:p-S990,Ac-K1249-BRIP1:p-T309-RAD51:p-T3387-BRCA2:SEM1, BCDX2 complex
  3' overhanging ssDNA-DSBs:p-MRN:p-S1981,Ac-K3016-ATM:KAT5:BRCA1-C complex:EXO1,DNA2:BLM,WRN:p-S990,Ac-K1249-BRIP1:p-T309-RAD51:p-T3387-BRCA2:SEM1 = complex of p-S990,Ac-K1249-BRIP1, BRCA1-C complex, 3' overhanging ssDNA-DSBs:p-MRN:p-S1981,Ac-K3016-ATM:KAT5, EXO1,DNA2:BLM,WRN, SEM1:p-T3387-BRCA2:p-T309-RAD51 complex
  p-S990,Ac-K1249-BRIP1: with O-phospho-L-serine at 990, N6-acetyl-L-lysine at 1249
  BRCA1-C complex = complex of p-5S-BRCA1:p-2T-BARD1, p-S327,T847,T859-RBBP8 homotetramer
  p-5S-BRCA1:p-2T-BARD1 = any of p-S988,S1387,S1423,S1457,S1524-BRCA1:p-T714,T734-BARD1, K6PolyUb,p-5S-BRCA1:K6PolyUb,p-2T-BARD1
  p-S988,S1387,S1423,S1457,S1524-BRCA1:p-T714,T734-BARD1 = complex of p-T714,T734-BARD1, p-5S-BRCA1
  p-T714,T734-BARD1: with O-phospho-L-threonine at 714, O-phospho-L-threonine at 734
  p-5S-BRCA1: with O-phospho-L-serine at 988, O-phospho-L-serine at 1387, O-phospho-L-serine at 1423, O-phospho-L-serine at 1457, O-phospho-L-serine at 1524
  K6PolyUb,p-5S-BRCA1:K6PolyUb,p-2T-BARD1 = complex of K6PolyUb,p-T714,T734-BARD1, K6PolyUb,p-5S-BRCA1
  K6PolyUb,p-T714,T734-BARD1: with ubiquitinylated lysine, O-phospho-L-threonine at 714, O-phospho-L-threonine at 734
  K6PolyUb,p-5S-BRCA1: with O-phospho-L-serine at 988, O-phospho-L-serine at 1387, O-phospho-L-serine at 1423, O-phospho-L-serine at 1457, O-phospho-L-serine at 1524, ubiquitinylated lysine
  p-S327,T847,T859-RBBP8 homotetramer = complex of 4 p-S327,T847,T859-RBBP8
  p-S327,T847,T859-RBBP8: with O-phospho-L-serine at 327, O-phospho-L-threonine at 847, O-phospho-L-threonine at 859
  3' overhanging ssDNA-DSBs:p-MRN:p-S1981,Ac-K3016-ATM:KAT5 = complex of KAT5, 3' overhanging ssDNA-DSBs:p-MRN, p-S1981,Ac-K3016-ATM
  3' overhanging ssDNA-DSBs:p-MRN = complex of 3' overhanging DNA at resected DSB ends, p-MRN
  p-MRN = complex of MRE11A, p-S343-NBN, RAD50
  p-S343-NBN: with O-phospho-L-serine at 343
  p-S1981,Ac-K3016-ATM: with O-phospho-L-serine at 1981, N6-acetyl-L-lysine at 3016
  EXO1,DNA2:BLM,WRN = any of DNA2:BLM:TOP3A:RMI1:RMI2, EXO1:BLM,WRN, DNA2:WRN
  DNA2:BLM:TOP3A:RMI1:RMI2 = complex of dna2 endonuclease, BTRR complex
  BTRR complex = complex of BLM, RMI2, TOP3A, RMI1
  EXO1:BLM,WRN = complex of BLM,WRN, EXO1
  BLM,WRN = any of BLM, WRN
  DNA2:WRN = complex of dna2 endonuclease, WRN
  SEM1:p-T3387-BRCA2:p-T309-RAD51 complex = complex of p-T3387-BRCA2:SEM1, 6 p-T309-RAD51
  p-T3387-BRCA2:SEM1 = complex of p-T3387-BRCA2, SEM1
  p-T3387-BRCA2: with O-phospho-L-threonine at 3387
  p-T309-RAD51: with O-phospho-L-threonine at 309
  BCDX2 complex = complex of RAD51D, XRCC2, RAD51C, RAD51B
  PALB2 mutants (BRCA2/RAD51/RAD51C binding) = any of PALB2 W912G, PALB2 G937R, PALB2 L939W, PALB2 I944N, PALB2 L947F, PALB2 L947S, PALB2 L961P, PALB2 T1030I, PALB2 G1043A, PALB2 G1043D, PALB2 L1070P, PALB2 L1119P, PALB2 W1140G, PALB2 L1143P, PALB2 Y551*, PALB2 C77Vfs*100, PALB2 L531Cfs*30, PALB2 T841Qfs*10, PALB2 E1002*, PALB2 E263*, PALB2 E384*, PALB2 E545*, PALB2 E658*, PALB2 E667*, PALB2 E860*, PALB2 E884*, PALB2 E943*, PALB2 E956*, PALB2 G796*, PALB2 G808*, PALB2 K346*, PALB2 L451*, PALB2 L857*, PALB2 Q1056*, PALB2 Q1091*, PALB2 Q228*, PALB2 Q370*, PALB2 Q559*, PALB2 Q613*, PALB2 Q66*, PALB2 Q822*, PALB2 R414*, PALB2 R753*, PALB2 S254*, PALB2 S518*, PALB2 W1038*, PALB2 W575*, PALB2 Y409*, PALB2 A935*, PALB2 E1010*, PALB2 E956Kfs*6, PALB2 F404Sfs*7, PALB2 F440Lfs*12, PALB2 F606Sfs*10, PALB2 F816Sfs*35, PALB2 H130Tfs*47, PALB2 H432Ffs*9, PALB2 I1035Mfs*6, PALB2 I265Tfs*5, PALB2 I281Nfs*2, PALB2 I429Rfs*22, PALB2 I76Mfs*4, PALB2 I76Yfs*101, PALB2 K43Rfs*10, PALB2 L1006Ffs*5, PALB2 L176Nfs*3, PALB2 L304*, PALB2 M296*, PALB2 M296Nfs*7, PALB2 M723Vfs*21, PALB2 N280Tfs*8, PALB2 N450Ifs*2, PALB2 P1009Lfs*6, PALB2 P522Qfs*39, PALB2 P656Qfs*4, PALB2 Q60Rfs*7, PALB2 R37Cfs*5, PALB2 R794Sfs*57, PALB2 S299Yfs*3, PALB2 W898Efs*29, PALB2 W877Gfs*12, PALB2 Y1183*, PALB2 V132Afs*45, PALB2 L253Yfs*26, PALB2 T799Lfs*53, PALB2 Q988*, PALB2 N1039Ifs*2, PALB2 K1098Nfs*23, PALB2 A995Cfs*16, PALB2 G1043C, PALB2 I1037T, PALB2 L1172P, PALB2 L972Q, PALB2 E230*, PALB2 Q251*, PALB2 S172Gfs*4, PALB2 E669Gfs*3, PALB2 D715Efs*2, PALB2 C882Wfs*3, PALB2 Y1108Sfs*16, PALB2 G1121Vfs*3, PALB2 G1166Vfs*25
  PALB2 C77Vfs*100: with Replacement of residues 77 to 175 by VFMTSYTSKPILMKKLEKRHLSHLMLGLSPLTLEMAQEDYLYKEQMTPKNIFPTGSVTLVVSKSRSCQAEERSSRRGHLFHRRETVSLALIHSDCLGKD
  PALB2 L531Cfs*30: with Replacement of residues 531 to 559 by CQLLACRLLTGPRKKSPHTNISTKNYLFK
  PALB2 T841Qfs*10: with Replacement of residues 841 to 849 by QQSFLLLIA
  PALB2 E956Kfs*6: with Replacement of residues 956 to 960 by KSKYY
  PALB2 F404Sfs*7: with Replacement of residues 404 to 409 by SCRILC
  PALB2 F440Lfs*12: with Replacement of residues 440 to 450 by LKIKIRMQVKI
  PALB2 F606Sfs*10: with Replacement of residues 606 to 614 by SQYHRLSVT
  PALB2 F816Sfs*35: with Replacement of residues 816 to 849 by SLLKKISSVETHARSCINIPSNRLKQQSFLLLIA
  PALB2 H130Tfs*47: with Replacement of residues 130 to 175 by TGSVTLVVSKSRSCQAEERSSRRGHLFHRRETVSLALIHSDCLGKD
  PALB2 H432Ffs*9: with Replacement of residues 432 to 439 by FGCQEKRV
  PALB2 I1035Mfs*6: with Replacement of residues 1035 to 1039 by MLFGI
  PALB2 I265Tfs*5: with Replacement of residues 265 to 268 by THSS
  PALB2 I281Nfs*2: with Replacement of residues 281 to 281 by N
  PALB2 I429Rfs*22: with Replacement of residues 429 to 449 by RVIWMSRKKGLKIKIRMQVKI
  PALB2 I76Mfs*4: with Replacement of residues 76 to 78 by MCL
  PALB2 I76Yfs*101: with Replacement of residues 76 to 175 by YVFMTSYTSKPILMKKLEKRHLSHLMLGLSPLTLEMAQEDYLYKEQMTPKNIFPTGSVTLVVSKSRSCQAEERSSRRGHLFHRRETVSLALIHSDCLGKD
  PALB2 K43Rfs*10: with Replacement of residues 43 to 51 by RLSILLRKQ
  PALB2 L1006Ffs*5: with Replacement of residues 1006 to 1009
  PALB2 L176Nfs*3: with Replacement of residues 176 to 177 by NQ
  PALB2 M296Nfs*7: with Replacement of residues 296 to 301
  PALB2 M723Vfs*21: with Replacement of residues 723 to 742 by VFTCFPHLRYYSSLWPSRLL
  PALB2 N280Tfs*8: with Replacement of residues 280 to 286 by TLDLLHL
  PALB2 N450Ifs*2: with Replacement of residues 450 to 450 by I
  PALB2 P1009Lfs*6: with Replacement of residues 1009 to 1013 by LRRLY
  PALB2 P522Qfs*39: with Replacement of residues 522 to 559 by QHQIIVNHFCQLLACRLLTGPRKKSPHTNISTKNYLFK
  PALB2 P656Qfs*4: with Replacement of residues 656 to 658 by QRN
  PALB2 Q60Rfs*7: with Replacement of residues 60 to 65 by RISHRS
  PALB2 R37Cfs*5: with Replacement of residues 37 to 40 by CPKS
  PALB2 R794Sfs*57: with Replacement of residues 794 to 849 by SKDNLPVTVTLSRQEHLHPLSHSLLKKISSVETHARSCINIPSNRLKQQSFLLLIA
  PALB2 S299Yfs*3: with Replacement of residues 299 to 300 by YR
  PALB2 W898Efs*29: with Replacement of residues 898 to 925 by ESSGCLAVGKTLYLALRRGSSITDSSSA
  PALB2 W877Gfs*12: with Replacement of residues 877 to 887 by GKEPVVKSHVS
  PALB2 V132Afs*45: with Replacement of residues 132 to 175 by AVTLVVSKSRSCQAEERSSRRGHLFHRRETVSLALIHSDCLGKD
  PALB2 L253Yfs*26: with Replacement of residues 253 to 277 by YQIAVVVSTLNTFLLKVAVNLLLTT
  PALB2 T799Lfs*53: with Replacement of residues 799 to 850 by LPVTVTLSRQEHLHPLSHSLLKKISSVETHARSCINIPSNRLKQQSFLLLIA
  PALB2 N1039Ifs*2: with Replacement of residues 1039 to 1039 by I
  PALB2 K1098Nfs*23: with Replacement of residues 1098 to 1119 by NSQRGCDAVLSSSRAGWQVPGR
  PALB2 A995Cfs*16: with Replacement of residues 995 to 1009 by CRRWRRQRKPIFDAP
  PALB2 S172Gfs*4: with Replacement of residues 172 to 174 by GKD
  PALB2 E669Gfs*3: with Replacement of residues 669 to 670 by GT
  PALB2 D715Efs*2: with Replacement of residues 715 to 715 by E
  PALB2 C882Wfs*3: with Replacement of residues 882 to 883 by WL
  PALB2 Y1108Sfs*16: with Replacement of residues 1108 to 1122 by SVFLQGRLAGSWKVT
  PALB2 G1121Vfs*3: with Replacement of residues 1121 to 1122 by VT
  PALB2 G1166Vfs*25: with Replacement of residues 1166 to 1189 by VQTLICWLDKKMEIYLYTTIHKLG
Evidence (PubMed): 21520333, 33195396, 17200668, 28240985, 24141787, 17420451, 27899578, 19609323, 17200672, 24485656, 17200671, 31757951, 28158555, 31636395, 31586400

Genes (25): ATM, BARD1, BLM, BRCA1, BRCA2, BRIP1, DNA2, EXO1, KAT5, MRE11, NBN, PALB2, RAD50, RAD51, RAD51AP1, RAD51B, RAD51C, RAD51D, RBBP8, RMI1, RMI2, SEM1, TOP3A, WRN, XRCC2

These steps make up the pathway: Defective HDR through Homologous Recombination Repair (HRR) due to PALB2 loss of BRCA2/RAD51/RAD51C binding function
Reactome R-HSA-9704646

Parent pathway: Defective homologous recombination repair (HRR) due to PALB2 loss of function

Mutations affecting the C-terminal WD40 domain of PALB2 (amino acids 853-1186) impair its ability to interact with BRCA2, RAD51 and/or RAD51C (Erkko et al. 2007, Park et al. 2014). In addition, disruption of the WD40 domain can lead to the exposure of the nuclear export signal (NES) and cytoplasmic translocation of PALB2 (Pauty et al. 2017). Mutations affecting the C-terminal domain of PALB2 are more frequent than mutations that affect the N-terminus and have been observed, as germline mutations, in familial breast cancer and in Fanconi anemia, but somatic mutations also occur in sporadic cancers. Cells that express PALB2 mutants defective in BRCA2, RAD51 and/or RAD51C binding show reduced ability to perform DSBR via homologous recombination repair, form fewer RAD51 foci at DSBR sites, and are sensitive to DNA crosslinking agents such as mitomycin C (Erkko et al. 2007, Park et al. 2014).
Evidence (PubMed): 24141787, 17287723, 28158555